trisialoganglioside GT1
Rattus norvegicus, Comparative Toxicogenomics Database, MeSH C016481

Trisialoganglioside GT1 results in decreased expression of protein:
- Tlr4 (PMID 16651628)

Interactions in context:
- CD14 protein affects the reaction [trisialoganglioside GT1 results in increased secretion of Nitric Oxide] (PMID 16651628)

Effects on cell and tissue processes:
- [beta-N-methylamino-L-alanine affects ganglioside biosynthetic process] which results in increased abundance of trisialoganglioside GT1, in Hippocampus (PMID 27956354)
